Protoheme biosynthesis in Yersinia pestis

Class: Porphyrin-containing compound metabolism

Sub-pathway: protoheme from protoporphyrin-IX
Step 1 of 1: Ferrochelatase, gene hemH (YPO3117), UniProt Q8ZC98, EC 4.98.1.1
  heme b + 2 H(+) = protoporphyrin IX + Fe(2+) [RHEA:22584]
  Location: Cytoplasm
  Function: Catalyzes the ferrous insertion into protoporphyrin IX.
  Evidence for the pathway: by sequence model
